MNXR196655: shikimate dehydrogenase (NADP(+))

Reaction: 3,5-Dehydroshikimate + NADPH = NADP(+) + 3-dehydroshikimate
Mass and charge balanced.
Compounds:
- 3,5-Dehydroshikimate (MNXM1364787; keggC:C22438), C7H6O5, charge 0, SMILES O=C(O)C1=CC(=O)[C@@H](O)C(=O)C1
- NADPH (MNXM738702; chebi:57783), C21H26N7O17P3, charge -4, SMILES NC(=O)C1=CN([C@@H]2O[C@H](COP(=O)([O-])OP(=O)([O-])OC[C@H]3O[C@@H](N4C=NC5=C4N=CN=C5N)[C@H](OP(=O)([O-])[O-])[C@@H]3O)[C@@H](O)[C@H]2O)C=CC1
- NADP(+) (MNXM5; chebi:58349), C21H25N7O17P3, charge -3, SMILES NC(=O)C1=CC=C[N+]([C@@H]2O[C@H](COP(=O)([O-])OP(=O)([O-])OC[C@H]3O[C@@H](N4C=NC5=C4N=CN=C5N)[C@H](OP(=O)([O-])[O-])[C@@H]3O)[C@@H](O)[C@H]2O)=C1
- 3-dehydroshikimate (MNXM611; chebi:16630), C7H7O5, charge -1, SMILES O=C([O-])C1=CC(=O)[C@@H](O)[C@H](O)C1
EC numbers: 1.1.1.25 (shikimate dehydrogenase (NADP(+)))

The same reaction in each source database:
- KEGG R12885: 3-Dehydroshikimate + NADP+ <=> 3,5-Dehydroshikimate + NADPH + H+
- MetaCyc RXN-12131: 3-dehydroshikimate + NADP+ => 3,5-didehydroshikimate + NADPH + H+
